RHEA:46988: (R)-6-hydroxynicotine + O2 = 6-hydroxy-N-methylmyosmine + H2O2

Left side:
- (R)-6-hydroxynicotine [(R)-6-hydroxynicotinium]: CHEBI:58413; formula C10H15N2O, charge 1; SMILES C[NH+]1CCC[C@@H]1c1ccc(O)nc1
- O2 [dioxygen]: CHEBI:15379; formula O2, charge 0; SMILES O=O
Right side:
- 6-hydroxy-N-methylmyosmine: CHEBI:87164; formula C10H13N2O, charge 1; SMILES C[NH+]1CCC=C1c1ccc(O)nc1
- H2O2 [hydrogen peroxide]: CHEBI:16240; formula H2O2, charge 0; SMILES OO
Reaction SMILES (left to right): [H][C@]1(C2=CN=C(O)C=C2)CCC[NH+]1C.O=O>>C[NH+]1CCC=C1C1=CN=C(O)C=C1.[H]OO[H]
Status: approved, chemically balanced.
Cross-references: MetaCyc RXN-16528; KEGG R11050
Comment: RHEA:46988 part of RHEA:10012.

Enzymes curated in Swiss-Prot (1 proteins, 1 organisms):
- Paenarthrobacter nicotinovorans (Arthrobacter nicotinovorans): 6-hdno, (R)-6-hydroxynicotine oxidase (P08159; physiological direction left-to-right; experimental; PMID:31046245, PMID:4628374, PMID:4965794)

Literature: PMID:16095622, PMID:2680607
